SynGO synapse annotation of Zdhhc5
Organism: Mus musculus
Type: Gene Ontology causal activity model
Rationale: Figure 1: DHHC5 specifically binds and palmitoylates GRIP1 (pulldowns for various mutants in HEK293T cells). Figure 2a,b: synaptic localization of DHHC5 was shown by co-localization with Bassoon (BSN) in immunofluorescence imaging of primary hippocampal neurons. Figure 2c: in biochemical fractions, DHHC5 was enriched in PSD fractions. Figure 2g,h: DHHC5 Palmitoylated GRIP1 in primary neurons.. Experimental description: mice were used in these experiments, although not explicitly mentioned. To confirm mouse protein sequence annotation is valid, M&M confirms that the HA-tagged sequences were from mouse; "HA-tagged mouse DHHC5 and DHHC8 and mycHis-tagged human DHHC8 cDNA have been previously described (Fukata et al, 2004; Ohno et al., 2006)." antibody: DHHC5 (Sigma), ZDHHC8 (Everest Biotech) shRNA knockdown: shRNAs (in vector pLKO; Mission shRNA library) targeting sequences identical in both rat and mouse DHHC5 (5'-CCTCAGATGATTCCAAGAGAT-3') or DHHC8 (5'-CTTCAGTATGGCTACCTTCAT-3') were tested for their ability to reduce expression of HA-tagged DHHC5 and DHHC8 mouse cDNAs in cotransfected HEK293T cells.

Annotated activities:
1. activity of Zdhhc5 [PMID 22325201]
   occurs in: postsynapse (part of glutamatergic synapse (part of hippocampal formation)) [PMID 22325201]

Gene products: Zdhhc5